RHEA:47208: estrone + reduced [NADPH--hemoprotein reductase] + O2 = 2-hydroxyestrone + oxidized [NADPH--hemoprotein reductase] + H2O + H(+)

Left side:
- estrone: CHEBI:17263; formula C18H22O2, charge 0; SMILES C[C@]12CC[C@@H]3c4ccc(O)cc4CC[C@H]3[C@@H]1CCC2=O
- reduced [NADPH--hemoprotein reductase]: GENERIC:11964; reactive part FMNH2 (CHEBI:57618)
- O2 [dioxygen]: CHEBI:15379; formula O2, charge 0; SMILES O=O
Right side:
- 2-hydroxyestrone: CHEBI:1156; formula C18H22O3, charge 0; SMILES C[C@]12CC[C@@H]3c4cc(O)c(O)cc4CC[C@H]3[C@@H]1CCC2=O
- oxidized [NADPH--hemoprotein reductase]: GENERIC:11965; reactive part FMN (CHEBI:58210)
- H2O [water]: CHEBI:15377; formula H2O, charge 0; SMILES O
- H(+) [hydron]: CHEBI:15378; formula H, charge 1; SMILES [H+]
Reaction SMILES (left to right): [H][C@@]12CCC3=C(C=CC(O)=C3)[C@@]1([H])CC[C@]1(C)C(=O)CC[C@@]21[H].CC1=C(C)C=C2C(=C1)NC1=C(NC(=O)NC1=O)N2C[C@H](O)[C@H](O)[C@H](O)COP(=O)([O-])[O-].O=O>>[H][C@@]12CCC3=C(C=C(O)C(O)=C3)[C@@]1([H])CC[C@]1(C)C(=O)CC[C@@]21[H].CC1=C(C)C=C2C(=C1)/N=C1/C(=O)[N-]C(=O)N=C1N2C[C@H](O)[C@H](O)[C@H](O)COP(=O)([O-])[O-].[H]O[H].[H+]
Status: approved, chemically balanced.
Gene Ontology function: GO:0101021 estrogen 2-hydroxylase activity

Enzymes curated in Swiss-Prot (40 proteins, 19 organisms):
- Homo sapiens (Human): CYP1A1, Cytochrome P450 1A1 (P04798; physiological direction left-to-right; experimental; PMID:12865317, PMID:15805301); CYP1A2, Cytochrome P450 1A2 (P05177; physiological direction left-to-right; experimental; PMID:12865317); CYP3A4, Cytochrome P450 3A4 (P08684; physiological direction left-to-right; experimental; PMID:12865317); CYP19A1, Aromatase (P11511; physiological direction left-to-right; experimental; PMID:22773874); CYP2C9, Cytochrome P450 2C9 (P11712; physiological direction left-to-right; experimental; PMID:12865317); CYP2B6, Cytochrome P450 2B6 (P20813; physiological direction left-to-right; experimental; PMID:12865317, PMID:21289075); CYP3A5, Cytochrome P450 3A5 (P20815; physiological direction left-to-right; experimental; PMID:12865317); CYP3A7, Cytochrome P450 3A7 (P24462; physiological direction left-to-right; experimental; PMID:12865317, PMID:14559847); CYP1B1, Cytochrome P450 1B1 (Q16678; physiological direction left-to-right; experimental; PMID:12865317, PMID:22888116)
- Balaenoptera acutorostrata (Common minke whale) (Balaena rostrata): CYP1A2, Cytochrome P450 1A2 (Q3LFT9; physiological direction left-to-right; by similarity); CYP1A1, Cytochrome P450 1A1 (Q3LFU0; physiological direction left-to-right; by similarity)
- Bos taurus (Bovine): CYP19A1, Aromatase (P46194; physiological direction left-to-right; by similarity)
- Callithrix jacchus (White-tufted-ear marmoset) (Simia Jacchus): CYP1A2, Cytochrome P450 1A2 (O77810; physiological direction left-to-right; by similarity)
- Canis lupus familiaris (Dog) (Canis familiaris): CYP1A1, Cytochrome P450 1A1 (P56590; physiological direction left-to-right; by similarity); CYP1A2, Cytochrome P450 1A2 (P56592; physiological direction left-to-right; by similarity); CYP19A1, Aromatase (Q5QQX7; physiological direction left-to-right; by similarity)
- Capra hircus (Goat): CYP19A1, Aromatase (Q6YI21; physiological direction left-to-right; by similarity)
- Cavia porcellus (Guinea pig): CYP1A1, Cytochrome P450 1A1 (Q06367; physiological direction left-to-right; by similarity); CYP1A2, Cytochrome P450 1A2 (Q64391; physiological direction left-to-right; by similarity)
- Equus caballus (Horse): CYP19A1, Aromatase (O46512; physiological direction left-to-right; by similarity)
- Felis catus (Cat) (Felis silvestris catus): CYP1A2, Cytochrome P450 1A2 (Q5KQT6; physiological direction left-to-right; by similarity); CYP1A1, Cytochrome P450 1A1 (Q5KQT7; physiological direction left-to-right; by similarity)
- Leucopleurus acutus (Atlantic white-sided dolphin) (Lagenorhynchus acutus): CYP19A1, Aromatase (Q69FB6; physiological direction left-to-right; by similarity)
- Macaca fascicularis (Crab-eating macaque) (Cynomolgus monkey): CYP1A2, Cytochrome P450 1A2 (O77809; physiological direction left-to-right; by similarity); CYP1A1, Cytochrome P450 1A1 (P33616; physiological direction left-to-right; by similarity)
- Macaca fuscata fuscata (Japanese macaque): CYP1A2, Cytochrome P450 1A2 (Q4H4C3; physiological direction left-to-right; by similarity)
- Macaca mulatta (Rhesus macaque): CYP1A1, Cytochrome P450 1A1 (Q6GUR1; physiological direction left-to-right; by similarity)
- Mesocricetus auratus (Golden hamster): CYP1A2, Cytochrome P450 1A2 (P24453; physiological direction left-to-right; by similarity); CYP1A1, Cytochrome P450 1A1 (Q00557; physiological direction left-to-right; by similarity)
- Mus musculus (Mouse): Cyp1a1, Cytochrome P450 1A1 (P00184; physiological direction left-to-right; by similarity); Cyp1a2, Cytochrome P450 1A2 (P00186; physiological direction left-to-right; by similarity); Cyp19a1, Aromatase (P28649; physiological direction left-to-right; by similarity); Cyp1b1, Cytochrome P450 1B1 (Q64429; physiological direction left-to-right; by similarity)
- Oryctolagus cuniculus (Rabbit): CYP1A2, Cytochrome P450 1A2 (P00187; physiological direction left-to-right; by similarity); CYP1A1, Cytochrome P450 1A1 (P05176; physiological direction left-to-right; by similarity)
- Ovis aries (Sheep): CYP1A1, Cytochrome P450 1A1 (P56591; physiological direction left-to-right; by similarity)
- Pongo abelii (Sumatran orangutan) (Pongo pygmaeus abelii): CYP1A2, Cytochrome P450 1A2 (Q5RBQ1; physiological direction left-to-right; by similarity)
- Rattus norvegicus (Rat): Cyp1a1, Cytochrome P450 1A1 (P00185; physiological direction left-to-right; by similarity); Cyp1a2, Cytochrome P450 1A2 (P04799; physiological direction left-to-right; by similarity); Cyp1b1, Cytochrome P450 1B1 (Q64678; physiological direction left-to-right; by similarity)

Literature: PMID:12865317, PMID:14559847, PMID:22773874
